# The Coronavirus Membrane Matrix-Protein (M-Protein) Family (TC 1.A.117)

Transporter Classification Database family. Class 1: Channels/Pores; subclass 1.A: α-Type Channels.

The Coronavirus Membrane Matrix-Protein (M-Protein) Family The M-protein is the dominant organizing protein of the viral envelop, serving as the matrix structural protein (Fung and Liu 2018). It is a component of the viral envelope that plays a central role in virus morphogenesis and assembly via its interactions with the other viral proteins, the Nucleocapsid (N-protein), the Spike (S-protein), the Envelope (E-protein), etc. (Rabaan et al. 2020) It seems to have several functions. Mutations in its encoding gene allows it to functionally replace the 3a-protein viroporin (TC# 1.A.57), suggesting that the M-protein either has or can develop pore forming activity (Kuo and Masters 2010). Moreover, the sizes and topologies of these two proteins as well as the ORF 4a protein (TC# 1.A.89) are similar, with a transmembrane N-terminal half with three strongly hydrophobic TMSs and a C-terminal half that is largely hydrophilic. Some of these proteins show 3 weakly hydrophobic peaks that may be transmembrane, but these characteristics apply to all three families, suggesting a relationship. (M. Saier, unpublished observations). The dynamics of membrane lipids and the integral M protein of SARS-CoV-2 enables it to better associate and aggregate only in a certain temperature range (i.e., ~ 30-40 degrees C) (Rath et al. 2022).